SOX genes and their influence on neurogenesis and neurodevelopmental disorders
Organism: Homo sapiens. WikiPathways WP5568.
Classified as: disease pathway; regulatory pathway

SOX genes and their influence on neurogenesis and neurodevelopmental disorders. These processes are i.a. involved in the Tessadori-Bicknell-van Haaften syndrome 3 (TEBINVAD) - for an overview of this syndrome see WP5575.

Steps of the pathway (the order is not curated; it follows the arrows of the diagram):
1. Nucleosome (H2A (H2AC11), H2B, H3, H4 (H4C16)) leads to 5' (dashed line)
2. SOX12 binds ACCAAAG (PMID 30190287)
3. SOX12 leads to [Organogenesis (neural tube)] (PMID 20596238)
4. SOX12 leads to [ERK signaling] (PMID 25725062)
5. [ERK signaling] leads to Epilepsy (PMID 17662006)
6. SOX4 binds ACCAAAG (PMID 30661772)
7. SOX4 leads to [Organogenesis (neural tube)] (PMID 20596238)
8. SOX4 leads to Coffin-Siris Syndrome 1 (PMID 30661772)
9. SOX4 leads to Intellectual Developmental Disorder with Speech Delay and Dysmorphic Facies (PMID 30661772)
10. SOX4 leads to [ERK signaling] (PMID 25725062)
11. SOX11 leads to [Organogenesis (neural tube)] (PMID 20596238)
12. SOX11 leads to Coffin-Siris Syndrome 1 (PMID 24886874)
13. SOX11 leads to Intellectual Developmental Disorder with Microcephaly and with or Without Ocular Malformations or Hypogonadotropic Hypogonadism (PMID 26543203)
14. SOX11 leads to [ERK signaling] (PMID 25725062)
15. SOX11 binds POU3F2 (PMID 18403418, 18505825)
16. SOX11 binds POU3F1 (PMID 18403418, 18505825)
17. SOX11 binds TEAD2 (SOX 11 transcriptionally activates TEAD2; PMID 20596238)
18. POU3F2 leads to [Transcription] (PMID 8276233)
19. POU3F1 leads to [Transcription]
20. POU3F1 leads to [Formation of posterior and anterior neural plate] (PMID 24929964)
21. POU3F1 binds SOX2 (PMID 24929964)
22. SOX2 leads to [ERK signaling] (PMID 25725062)
23. SOX2 stimulates YES1 (PMID 15863505)
24. SOX2 leads to [Early embryogenesis] (PMID 32350470, 18035408)
25. SOX2 stimulates UTF1 (PMID 15863505)
26. SOX2 leads to [Cell reprogramming] (PMID 32350470)
27. SOX2 stimulates ZSCAN10 (PMID 15863505)
28. SOX2 stimulates FGF4 (PMID 15863505)
29. SOX2 leads to [Cell differentiation] (PMID 32350470)
30. SOX2 leads to Septooptic Dysplasia (PMID 35885948)
31. SOX2 leads to [Embryonic stem-cell pluripotency] (PMID 32350470, 18035408)
32. SOX2 leads to Microphthalmia, Syndromic 3 (PMID 12612584, 19921648)
33. YES1 leads to [Embryonic development]
34. UTF1 leads to [Embryonic development]
35. ZSCAN10 leads to [Embryonic development]
36. FGF4 leads to [Embryonic development] (PMID 15863505)
37. TEAD2 leads to [Hippo-Merlin signaling dysregulation] (PMID 18579750)
38. TEAD2 stimulates WWTR1 (PMID 19324877)
39. [Hippo-Merlin signaling dysregulation] inhibits WWTR1 (PMID 19324877)
40. WWTR1 leads to [Transcription] (PMID 19324877)
41. SRRT stimulates SOX2 (PMID 22198669)
42. SOX15 binds FGF4 (PMID 15863505)

Gene products (18): SOX15, H2AC11, POU3F1, SRRT, SOX4, POU3F2, WWTR1, SOX2, TEAD2, SOX12, SOX11, ZSCAN10, YES1, FGF4, UTF1, H2B, H3, H4C16

Small molecules: Double-stranded DNA (ChEBI 4705)

Linked pathways: Organogenesis (neural tube); Formation of posterior and anterior neural plate; Embryonic development; Embryonic stem-cell pluripotency; Transcription; Hippo-Merlin signaling dysregulation; Cell differentiation; Cell reprogramming; ERK signaling; Early embryogenesis
Diagram labels: Legend
Notes on components:
- TEAD2: Transcriptionally activated by SOX11
References:
- Hoser M et al. (2008) Sox12 deletion in the mouse reveals nonreciprocal redundancy with the related Sox4 and Sox11 transcription factors. Mol Cell Biol. PMID 18505825
- Zhang T et al. (2018) A variant NuRD complex containing PWWP2A/B excludes MBD2/3 to regulate transcription at active genes. Nat Commun. PMID 30228260
- Goodfellow SJ et al. (2013) Basic mechanisms in RNA polymerase I transcription of the ribosomal RNA genes. Subcell Biochem. PMID 23150253
- Devgan SS et al. (2011) Homozygous deficiency of ubiquitin-ligase ring-finger protein RNF168 mimics the radiosensitivity syndrome of ataxia-telangiectasia. Cell Death Differ. PMID 21394101
- Silljé HH et al. (2001) Identification of human Asf1 chromatin assembly factors as substrates of Tousled-like kinases. Curr Biol. PMID 11470414
- Ali-Ahmad A et al. (2019) CENP-C unwraps the human CENP-A nucleosome through the H2A C-terminal tail. EMBO Rep. PMID 31475439
- Savage SA et al. (2008) TINF2, a component of the shelterin telomere protection complex, is mutated in dyskeratosis congenita. Am J Hum Genet. PMID 18252230
- Zhu Q et al. (2014) The transcription factor Pou3f1 promotes neural fate commitment via activation of neural lineage genes and inhibition of external signaling pathways. Elife. PMID 24929964
- Reijnders MRF et al. (2018) De Novo and Inherited Loss-of-Function Variants in TLK2: Clinical and Genotype-Phenotype Evaluation of a Distinct Neurodevelopmental Disorder. Am J Hum Genet. PMID 29861108
- Belinky F et al. (2015) PathCards: multi-source consolidation of human biological pathways. Database (Oxford). PMID 25725062
- Zhao B et al. (2008) TEAD mediates YAP-dependent gene induction and growth control. Genes Dev. PMID 18579750
- Schneider A et al. (2009) Novel SOX2 mutations and genotype-phenotype correlation in anophthalmia and microphthalmia. Am J Med Genet A. PMID 19921648
- O'Roak BJ et al. (2012) Sporadic autism exomes reveal a highly interconnected protein network of de novo mutations. Nature. PMID 22495309
- Nahas LD et al. (2024) Genomic insights and advanced machine learning: characterizing autism spectrum disorder biomarkers and genetic interactions. Metab Brain Dis. PMID 38153584
- Chapman JR et al. (2012) BRCA1-associated exclusion of 53BP1 from DNA damage sites underlies temporal control of DNA repair. J Cell Sci. PMID 22553214
- Carvalho S et al. (2013) Histone methyltransferase SETD2 coordinates FACT recruitment with nucleosome dynamics during transcription. Nucleic Acids Res. PMID 23325844
- Chen X et al. (2021) Structural insights into preinitiation complex assembly on core promoters. Science. PMID 33795473
- Das C et al. (2014) Binding of the histone chaperone ASF1 to the CBP bromodomain promotes histone acetylation. Proc Natl Acad Sci U S A. PMID 24616510
- Andreu-Agullo C et al. (2011) Ars2 maintains neural stem-cell identity through direct transcriptional activation of Sox2. Nature. PMID 22198669
- O'Roak BJ et al. (2012) Multiplex targeted sequencing identifies recurrently mutated genes in autism spectrum disorders. Science. PMID 23160955
- Tirode F et al. (1999) Reconstitution of the transcription factor TFIIH: assignment of functions for the three enzymatic subunits, XPB, XPD, and cdk7. Mol Cell. PMID 10024882
- Ho CH et al. (2021) Structural basis of nucleosomal histone H4 lysine 20 methylation by SET8 methyltransferase. Life Sci Alliance. PMID 33574035
- Dodonova SO et al. (2020) Nucleosome-bound SOX2 and SOX11 structures elucidate pioneer factor function. Nature. PMID 32350470
- Li P et al. (1993) Spacing and orientation of bipartite DNA-binding motifs as potential functional determinants for POU domain factors. Genes Dev. PMID 8276233
- Zawerton A et al. (2019) De Novo SOX4 Variants Cause a Neurodevelopmental Disease Associated with Mild Dysmorphism. Am J Hum Genet. PMID 30661772
- Hempel A et al. (2016) Deletions and de novo mutations of SOX11 are associated with a neurodevelopmental disorder with features of Coffin-Siris syndrome. J Med Genet. PMID 26543203
- Brackertz M et al. (2002) Two highly related p66 proteins comprise a new family of potent transcriptional repressors interacting with MBD2 and MBD3. J Biol Chem. PMID 12183469
- Stewart GS et al. (2009) The RIDDLE syndrome protein mediates a ubiquitin-dependent signaling cascade at sites of DNA damage. Cell. PMID 19203578
- Hendrich B et al. (1998) Identification and characterization of a family of mammalian methyl-CpG binding proteins. Mol Cell Biol. PMID 9774669
- Takahashi K et al. (2007) Induction of pluripotent stem cells from adult human fibroblasts by defined factors. Cell. PMID 18035408
- Sigurdsson S et al. (2002) Homologous DNA pairing by human recombination factors Rad51 and Rad54. J Biol Chem. PMID 12205100
- Wood CM et al. (2005) High-resolution structure of the native histone octamer. Acta Crystallogr Sect F Struct Biol Cryst Commun. PMID 16511091
- Wilson MD et al. (2016) The structural basis of modified nucleosome recognition by 53BP1. Nature. PMID 27462807
- Fabregat A et al. (2018) Reactome diagram viewer: data structures and strategies to boost performance. Bioinformatics. PMID 29186351
- Olley G et al. (2018) BRD4 interacts with NIPBL and BRD4 is mutated in a Cornelia de Lange-like syndrome. Nat Genet. PMID 29379197
- Toro C et al. (2018) A recurrent de novo missense mutation in UBTF causes developmental neuroregression. Hum Mol Genet. PMID 29300972
- Tanaka S et al. (2018) Sox12 promotes T reg differentiation in the periphery during colitis. J Exp Med. PMID 30190287
- Pathare GR et al. (2020) Structural mechanism of cGAS inhibition by theÂ nucleosome. Nature. PMID 32911482
- Brackertz M et al. (2006) p66alpha and p66beta of the Mi-2/NuRD complex mediate MBD2 and histone interaction. Nucleic Acids Res. PMID 16415179
- Richardson RT et al. (2006) Nuclear autoantigenic sperm protein (NASP), a linker histone chaperone that is required for cell proliferation. J Biol Chem. PMID 16728391
- Dy P et al. (2008) The three SoxC proteins--Sox4, Sox11 and Sox12--exhibit overlapping expression patterns and molecular properties. Nucleic Acids Res. PMID 18403418
- Ogryzko VV et al. (1996) The transcriptional coactivators p300 and CBP are histone acetyltransferases. Cell. PMID 8945521
- . PMID 24843002
- Aldinger KA et al. (2019) Redefining the Etiologic Landscape of Cerebellar Malformations. Am J Hum Genet. PMID 31474318
- Chen M et al. (2021) Mutation pattern and genotype-phenotype correlations of SETD2 in neurodevelopmental disorders. Eur J Med Genet. PMID 33766796
- Maruyama M et al. (2005) Differential roles for Sox15 and Sox2 in transcriptional control in mouse embryonic stem cells. J Biol Chem. PMID 15863505
- D'Antoni S et al. (2004) Altered replication timing of the HIRA/Tuple1 locus in the DiGeorge and Velocardiofacial syndromes. Gene. PMID 15177686
- Sandoz J et al. (2019) Functional interplay between TFIIH and KAT2A regulates higher-order chromatin structure and class II gene expression. Nat Commun. PMID 30894545
- van Rij MC et al. (2018) Two novel cases expanding the phenotype of SETD2-related overgrowth syndrome. Am J Med Genet A. PMID 29681085
- Morozumi Y et al. (2016) Atad2 is a generalist facilitator of chromatin dynamics in embryonic stem cells. J Mol Cell Biol. PMID 26459632
- Tessadori F et al. (2022) Recurrent de novo missense variants across multiple histone H4 genes underlie a neurodevelopmental syndrome. Am J Hum Genet. PMID 35202563
- Fard YA et al. (2024) Epigenetic underpinnings of the autistic mind: Histone modifications and prefrontal excitation/inhibition imbalance. Am J Med Genet B Neuropsychiatr Genet. PMID 38837296
- Sekulic N et al. (2010) The structure of (CENP-A-H4)(2) reveals physical features that mark centromeres. Nature. PMID 20739937
- Zeng L et al. (2008) Structural basis of site-specific histone recognition by the bromodomains of human coactivators PCAF and CBP/p300. Structure. PMID 18400184
- Meng L et al. (2021) MED27 Variants Cause Developmental Delay, Dystonia, and Cerebellar Hypoplasia. Ann Neurol. PMID 33443317
- Bina R et al. (2020) De novo variants in SUPT16H cause neurodevelopmental disorders associated with corpus callosum abnormalities. J Med Genet. PMID 31924697
- Zou JX et al. (2007) ANCCA, an estrogen-regulated AAA+ ATPase coactivator for ERalpha, is required for coregulator occupancy and chromatin modification. Proc Natl Acad Sci U S A. PMID 17998543
- Roelfsema JH et al. (2005) Genetic heterogeneity in Rubinstein-Taybi syndrome: mutations in both the CBP and EP300 genes cause disease. Am J Hum Genet. PMID 15706485
- Stewart GS et al. (2007) RIDDLE immunodeficiency syndrome is linked to defects in 53BP1-mediated DNA damage signaling. Proc Natl Acad Sci U S A. PMID 17940005
- Tsunaka Y et al. (2016) Integrated molecular mechanism directing nucleosome reorganization by human FACT. Genes Dev. PMID 26966247
- Scheidecker S et al. (2015) Mutations in TUBGCP4 alter microtubule organization viathe γ-tubulin ring complex in autosomal-recessive microcephaly with chorioretinopathy. Am J Hum Genet. PMID 25817018
- Wang Y et al. (2017) KAT2A coupled with the α-KGDH complex acts as a histone H3 succinyltransferase. Nature. PMID 29211711
- Smol T et al. (2020) Neurodevelopmental phenotype associated with CHD8-SUPT16H duplication. Neurogenetics. PMID 31823155
- Yang X et al. (2020) Exome sequencing improves genetic diagnosis of fetal increased nuchal translucency. Prenat Diagn. PMID 32668055
- Stefanovsky VY et al. (2001) An immediate response of ribosomal transcription to growth factor stimulation in mammals is mediated by ERK phosphorylation of UBF. Mol Cell. PMID 11741541
- Wu Y et al. (2023) A novel SETD2 variant causing global development delay without overgrowth in a Chinese 3-year-old boy. Front Genet. PMID 37025455
- Marzin P et al. (2019) SETD2 related overgrowth syndrome: Presentation of four new patients and review of the literature. Am J Med Genet C Semin Med Genet. PMID 31643139
- Nishioka K et al. (2002) PR-Set7 is a nucleosome-specific methyltransferase that modifies lysine 20 of histone H4 and is associated with silent chromatin. Mol Cell. PMID 12086618
- Chen S et al. (2015) Structure-function studies of histone H3/H4 tetramer maintenance during transcription by chaperone Spt2. Genes Dev. PMID 26109053
- Visconti R et al. (2012) Fcp1-dependent dephosphorylation is required for M-phase-promoting factor inactivation at mitosis exit. Nat Commun. PMID 22692537
- Luscan A et al. (2014) Mutations in SETD2 cause a novel overgrowth condition. J Med Genet. PMID 24852293
- Fantes J et al. (2003) Mutations in SOX2 cause anophthalmia. Nat Genet. PMID 12612584
- Lumish HS et al. (2015) Brief Report: SETD2 Mutation in a Child with Autism, Intellectual Disabilities and Epilepsy. J Autism Dev Disord. PMID 26084711
- Chen X et al. (2022) Structures of +1 nucleosome-bound PIC-Mediator complex. Science. PMID 36201575
- Fabregat A et al. (2017) Reactome pathway analysis: a high-performance in-memory approach. BMC Bioinformatics. PMID 28249561
- Ristic D et al. (2001) The architecture of the human Rad54-DNA complex provides evidence for protein translocation along DNA. Proc Natl Acad Sci U S A. PMID 11459989
- Bhattaram P et al. (2010) Organogenesis relies on SoxC transcription factors for the survival of neural and mesenchymal progenitors. Nat Commun. PMID 20596238
- Liu Y et al. (2021) Cryo-EM structure of SETD2/Set2 methyltransferase bound to a nucleosome containing oncohistone mutations. Cell Discov. PMID 33972509
- Guo Y et al. (2014) Inherited bone marrow failure associated with germline mutation of ACD, the gene encoding telomere protein TPP1. Blood. PMID 25205116
- Nakamura K et al. (2001) SCA17, a novel autosomal dominant cerebellar ataxia caused by an expanded polyglutamine in TATA-binding protein. Hum Mol Genet. PMID 11448935
- Okuwaki M et al. (2010) Functional characterization of human nucleosome assembly protein 1-like proteins as histone chaperones. Genes Cells. PMID 20002496
- Zhou M et al. (2021) Structural basis of nucleosome dynamics modulation by histone variants H2A.B andÂ H2A.Z.2.2. EMBO J. PMID 33073403
- Le Guezennec X et al. (2006) MBD2/NuRD and MBD3/NuRD, two distinct complexes with different biochemical and functional properties. Mol Cell Biol. PMID 16428440
- Baple EL et al. (2014) Hypomorphic PCNA mutation underlies a human DNA repair disorder. J Clin Invest. PMID 24911150
- Plotnikov AN et al. (2014) Structural insights into acetylated-histone H4 recognition by the bromodomain-PHD finger module of human transcriptional coactivator CBP. Structure. PMID 24361270
- Machwe A et al. (2004) TRF2 recruits the Werner syndrome (WRN) exonuclease for processing of telomeric DNA. Oncogene. PMID 14712220
- Dejmek J et al. (2009) DNA-dependent protein kinase (DNA-PK)-dependent cisplatin-induced loss of nucleolar facilitator of chromatin transcription (FACT) and regulation of cisplatin sensitivity by DNA-PK and FACT. Mol Cancer Res. PMID 19372586
- Wang H et al. (2015) Structure of the quaternary complex of histone H3-H4 heterodimer with chaperone ASF1 and the replicative helicase subunit MCM2. Protein Cell. PMID 26186914
- Xi ZQ et al. (2007) Extracellular signal-regulated protein kinase in human intractable epilepsy. Eur J Neurol. PMID 17662006
- Edvardson S et al. (2017) Heterozygous De Novo UBTF Gain-of-Function Variant Is Associated with Neurodegeneration in Childhood. Am J Hum Genet. PMID 28777933
- Koide R et al. (1999) A neurological disease caused by an expanded CAG trinucleotide repeat in the TATA-binding protein gene: a new polyglutamine disease? Hum Mol Genet. PMID 10484774
- Binder MS et al. (2024) Reducing Filamin A Restores Cortical Synaptic Connectivity and Early Social Communication Following Cellular Mosaicism in Autism Spectrum Disorder Pathways. J Neurosci. PMID 39164108
- Ganapathi M et al. (2019) Recessive Rare Variants in Deoxyhypusine Synthase, an Enzyme Involved in the Synthesis of Hypusine, Are Associated with a Neurodevelopmental Disorder. Am J Hum Genet. PMID 30661771
- Zhang H et al. (2009) TEAD transcription factors mediate the function of TAZ in cellgrowth and epithelial-mesenchymal transition. J Biol Chem. PMID 19324877
- Hacker KE et al. (2016) Structure/Function Analysis of Recurrent Mutations in SETD2 Protein Reveals a Critical and Conserved Role for a SET Domain Residue in Maintaining Protein Stability and Histone H3 Lys-36 Trimethylation. J Biol Chem. PMID 27528607
- Machida S et al. (2014) Nap1 stimulates homologous recombination by RAD51 and RAD54 in higher-ordered chromatin containing histone H1. Sci Rep. PMID 24798879
- Louder RK et al. (2016) Structure of promoter-bound TFIID and model of human pre-initiation complex assembly. Nature. PMID 27007846
- Tsurusaki Y et al. (2014) De novo SOX11 mutations cause Coffin-Siris syndrome. Nat Commun. PMID 24886874
- Reis LM et al. (2022) Novel Genetic Diagnoses in Septo-Optic Dysplasia. Genes (Basel). PMID 35885948
- Liu CP et al. (2012) Structure of the variant histone H3.3-H4 heterodimer in complex with its chaperone DAXX. Nat Struct Mol Biol. PMID 23142979
- Rabin R et al. (2020) Genotype-phenotype correlation at codon 1740 of SETD2. Am J Med Genet A. PMID 32710489